15(S)-HPETE
KEGG compound C05966
Also called: (5Z,8Z,11Z,13E)-(15S)-15-Hydroperoxyicosa-5,8,11,13-tetraenoic acid; 15-Hydroperoxyeicosatetraenoate; 15-Hydroperoxyicosatetraenoate; 15-Hydroperoxyeicosatetraenoic acid; 15-Hydroperoxyicosatetraenoic acid; (5Z,8Z,11Z,13E)-(15S)-15-Hydroperoxyicosa-5,8,11,13-tetraenoate

Properties
  Formula: C20H32O4
  Exact mass: 336.2301
  Mol weight: 336.46

Reactions
  Arachidonate + Oxygen <=> 15(S)-HPETE (R01593, EC 1.13.11.33)
  2 Glutathione + 15(S)-HPETE <=> Glutathione disulfide + (15S)-15-Hydroxy-5,8,11-cis-13-trans-eicosatetraenoate + H2O (R07035, EC 1.11.1.12)
  15(S)-HPETE <=> 15H-11,12-EETA (R07042, EC 1.14.14.1)
  15(S)-HPETE <=> 11H-14,15-EETA (R07043, EC 1.14.14.1)

Pathways
  Arachidonic acid metabolism (map00590)
  Metabolic pathways (map01100)
  Serotonergic synapse (map04726)
  Inflammatory mediator regulation of TRP channels (map04750)
  Ovarian steroidogenesis (map04913)

Classification
  Lipids > FA  Fatty acyls > FA01 Fatty Acids and Conjugates > FA0104 Hydroperoxy fatty acids
  Lipids > FA  Fatty acyls > FA03 Eicosanoids > FA0306 Hydroxy/hydroperoxyeicosatetraenoic acids

Cross-references
  PubChem: 8250
  ChEBI: 15628
  LIPIDMAPS: LMFA03060014
  KNApSAcK: C00000400
  J-GLOBAL: J461.011C
